Possible Homo sapiens genes, matched automatically to the figure's text: CRP, C3, PLG, C5, C7, C6, C9
Possible Mus musculus genes, matched automatically to the figure's text: Crp, C3, Plg, C7, C6, C9

Caption: An overview of extracellular complement activation. Canonical complement activation via the classical, lectin and alternative pathways and the coagulation cascade. Autocrine complement protein secretion occurs in T cells, antigen‐presenting cells and endothelial cells. Created with BioRender.com
Paper: The insider's perspective: The intracellular complosome and immune cell dynamics in cancer. Alexandra Bennion, et al. Clin Transl Med. 2026 Feb;16(2). PMC12922784, F2
Pathway figure: An overview of extracellular complement activation
